Organism: Clostridium sp. L2-50
Source: RegPrecise 3
Regulator type: RNA regulatory element
Size: 3 genes in 1 operons
Method: comparative genomics reconstruction; positions are relative to the first gene's start codon

Regulated operons:
Operon rplU-ysxB-rpmA
  Element: TACTAGTGTGCCGCA... at -86 (score 24.4)
  rplU (CLOL250_00205): LSU ribosomal protein L21p
  ysxB (CLOL250_00204): FIG139598: Potential ribosomal protein
  rpmA (CLOL250_00203): LSU ribosomal protein L27p

Regulon: L21_leader regulon
Biological process: Ribosome biogenesis
Regulator family: RF00559
Regulog: L21_leader - Clostridiaceae
